Ubiquinone biosynthesis in Escherichia coli O9:H4 (strain HS)

Class: Cofactor biosynthesis

Member: 4-hydroxybenzoate octaprenyltransferase, gene ubiA (EcHS_A4280), UniProt A8A7E0, EC 2.5.1.39
  all-trans-octaprenyl diphosphate + 4-hydroxybenzoate = 4-hydroxy-3-(all-trans-octaprenyl)benzoate + diphosphate [RHEA:27782]
  Cofactors: Mg(2+)
  Location: Cell inner membrane; Multi-pass membrane protein
  Function: Catalyzes the prenylation of para-hydroxybenzoate (PHB) with an all-trans polyprenyl group. Mediates the second step in the final reaction sequence of ubiquinone-8 (UQ-8) biosynthesis, which is the condensation of the polyisoprenoid side chain with PHB, generating the first membrane-bound Q intermediate 3-octaprenyl-4-hydroxybenzoate.
  Evidence for the pathway: by sequence model
Member: Chorismate pyruvate-lyase, gene ubiC (EcHS_A4279), UniProt A8A7D9, EC 4.1.3.40
  chorismate = 4-hydroxybenzoate + pyruvate [RHEA:16505]
  Location: Cytoplasm
  Function: Removes the pyruvyl group from chorismate, with concomitant aromatization of the ring, to provide 4-hydroxybenzoate (4HB) for the ubiquinone pathway.
  Evidence for the pathway: by sequence model
Member: 3-octaprenyl-4-hydroxybenzoate carboxy-lyase, gene ubiD (EcHS_A4065), UniProt A8A6U8, EC 4.1.1.98
  a 4-hydroxy-3-(all-trans-polyprenyl)benzoate + H(+) = a 2-(all-trans-polyprenyl)phenol + CO2 [RHEA:41680]
  Cofactors: prenylated FMN, Mn(2+)
  Location: Cell membrane; Peripheral membrane protein
  Function: Catalyzes the decarboxylation of 3-octaprenyl-4-hydroxy benzoate to 2-octaprenylphenol, an intermediate step in ubiquinone biosynthesis.
  Evidence for the pathway: by sequence model
Member: Ubiquinone/menaquinone biosynthesis C-methyltransferase UbiE, gene ubiE (EcHS_A4057), UniProt A8A6U0, EC 2.1.1.163, 2.1.1.201
  a 2-demethylmenaquinol + S-adenosyl-L-methionine = a menaquinol + S-adenosyl-L-homocysteine + H(+) [RHEA:42640]
  a 2-methoxy-6-(all-trans-polyprenyl)benzene-1,4-diol + S-adenosyl-L-methionine = a 5-methoxy-2-methyl-3-(all-trans-polyprenyl)benzene-1,4-diol + S-adenosyl-L-homocysteine + H(+) [RHEA:28286]
  Evidence for the pathway: by sequence model
Member: Ubiquinone biosynthesis O-methyltransferase, gene ubiG (EcHS_A2372), UniProt A8A296, EC 2.1.1.222, 2.1.1.64
  a 3-demethylubiquinol + S-adenosyl-L-methionine = a ubiquinol + S-adenosyl-L-homocysteine + H(+) [RHEA:44380]
  a 3-(all-trans-polyprenyl)benzene-1,2-diol + S-adenosyl-L-methionine = a 2-methoxy-6-(all-trans-polyprenyl)phenol + S-adenosyl-L-homocysteine + H(+) [RHEA:31411]
  Function: O-methyltransferase that catalyzes the 2 O-methylation steps in the ubiquinone biosynthetic pathway.
  Evidence for the pathway: by sequence model
Regulator: Probable protein kinase UbiB, gene ubiB (EcHS_A4059), UniProt A8A6U2, EC 2.7.-.-
  Location: Cell inner membrane; Multi-pass membrane protein
  Function: Is probably a protein kinase regulator of UbiI activity which is involved in aerobic coenzyme Q (ubiquinone) biosynthesis.
